Caption: Chronic inflammation in MetS and skin diseases. Adipokines can be classified as pro-inflammatory and anti-inflammatory ones depending on their effects on inflammation. Anti-inflammatory adipokines are represented by adiponectin, secreted frizzled-related protein 5 (SFRP5) and omentin-1, as well as classical cytokines like IL-6, IL-10, IL-4. Chemerin, leptin, resistin and classical cytokines like TNF-α and IL-6 belong to pro-inflammatory adipokines. On one hand, for metabolic syndrome patients, altered adipokines secretion may mediate cutaneous inflammatory response through autocrine, paracrine and endocrine. On the other hand, the “inflammatory skin march” might be another mechanism underlying the connection of MetS and some skin diseases. The cutaneous inflammatory mediators could migrate into the systemic circulation and the release of these proinflammatory cytokines results in the chronic systemic inflammation and MetS. The activation of NFkB signaling pathway is a commom pathway underlying skin diseases and MetS, in the canonical NFkB pathway, the dimer of p65 and p50 is in an inactive state by the inhibition of IκB in cytoplasm. Upon stimulation by various cytokine receptors, IKKs are activated, leading to phosphorylate IκB, which results in their degradation and enables NFκB translocate to the nucleus to induce target gene expression. The activation of NFκB then produces a wide range of chemokines and cytokines, which leads to the formation of a feed forward loop, and establishs a chronic inflammatory environment.
Paper: Metabolic Syndrome and Skin Diseases. Yu Hu, et al. Front Endocrinol (Lausanne). 2019;10:788. PMC6880611, Figure 2
Pathway figure: Chronic inflammation in MetS and skin diseases
